Compound: Terpendole E
KEGG compound C20536

Properties
* Formula: C28H39NO3
* Exact mass: 437.2930
* Mol weight: 437.61

Reactions
* Paspaline + Oxygen + NADPH + H+ <=> Terpendole E + NADP+ + H2O (R10373, EC 1.14.13.-)
* Terpendole E + 4 NADPH + 4 Oxygen + 4 H+ <=> 13-Desoxyterpendole I + Formate + 4 NADP+ + 5 H2O (R10376, EC 1.14.13.-)
* Terpendole E <=> Terpendole G (R10405)

Pathways
* Indole diterpene alkaloid biosynthesis (map00403)
* Biosynthesis of secondary metabolites (map01110)

Cross-references
* PubChem: 172232282
